Organism: Geobacter sp. (strain M21)

Sub-pathway: phosphatidylethanolamine from CDP-diacylglycerol
Step 2 of 2: Phosphatidylserine decarboxylase proenzyme, gene psd (GM21_1497), UniProt C6E524, EC 4.1.1.65
  a 1,2-diacyl-sn-glycero-3-phospho-L-serine + H(+) = a 1,2-diacyl-sn-glycero-3-phosphoethanolamine + CO2 [RHEA:20828]
  Cofactors: pyruvate
  Location: Cell membrane; Peripheral membrane protein
  Function: Catalyzes the formation of phosphatidylethanolamine (PtdEtn) from phosphatidylserine (PtdSer).
  Evidence for the pathway: by sequence model

Pathway: phosphatidylethanolamine biosynthesis (phospholipid metabolism) in Geobacter sp. (strain M21).
